Glucosylceramides
Rattus norvegicus, Comparative Toxicogenomics Database, MeSH D005963

Effects on cell and tissue processes:
- [Tobacco Smoke Pollution affects lipid homeostasis] which results in increased abundance of Glucosylceramides, in Lung (PMID 29545142)
- [[Aluminum Chloride co-treated with Galactose] affects lipid metabolic process] which results in increased abundance of Glucosylceramides, in Hippocampus (PMID 36683009)
